BioModels MODEL2504120001: Merkt2024 - SEIR based model of SARS-CoV-2 variant spread and cross-immunity in Ethiopia (part 2 of 6)

Publication: doi:10.1038/s41467-024-47556-2

Spanning August 2020 to July 2022, this model reconstructs SARS-CoV-2 infection and reinfection dynamics across multiple variants — mainly wildtype, Alpha, Delta, and Omicron BA.4/5. It describes how each variant spread through the population, incorporating cross-immunity between variants. The model is calibrated using seroprevalence data, PCR positivity rates, and variant sequencing, providing insights into how prior infections shaped susceptibility to future waves.

41. exposure_0_4_7_7: R_0_4_7 => E_0_4_7_7
   modifiers: N_sum, I_7_sum
   rate = (1 - seas_frac + seas_frac * exp(sin(2 * pi * time / 365 + seas_shift)) / exp(1)) * (1 - s0 * s^1) * beta_7 * beta_6 * beta_5 * beta_2 * beta * I_7_sum / N_sum * R_0_4_7
42. exposure_0_4_v_7: R_0_4_v => E_0_4_v_7
   modifiers: N_sum, I_7_sum
   rate = (1 - seas_frac + seas_frac * exp(sin(2 * pi * time / 365 + seas_shift)) / exp(1)) * (1 - s0 * s^6) * beta_7 * beta_6 * beta_5 * beta_2 * beta * I_7_sum / N_sum * R_0_4_v
43. exposure_0_5: R_0 => E_0_5
   modifiers: N_sum, I_5_sum
   rate = (1 - seas_frac + seas_frac * exp(sin(2 * pi * time / 365 + seas_shift)) / exp(1)) * (1 - s0 * s^2) * beta_5 * beta_2 * beta * I_5_sum / N_sum * R_0
44. exposure_0_5_6: R_0_5 => E_0_5_6
   modifiers: N_sum, I_6_sum
   rate = (1 - seas_frac + seas_frac * exp(sin(2 * pi * time / 365 + seas_shift)) / exp(1)) * (1 - s0 * s^5) * beta_6 * beta_5 * beta_2 * beta * I_6_sum / N_sum * R_0_5
45. exposure_0_5_6_7: R_0_5_6 => E_0_5_6_7
   modifiers: N_sum, I_7_sum
   rate = (1 - seas_frac + seas_frac * exp(sin(2 * pi * time / 365 + seas_shift)) / exp(1)) * (1 - s0 * s^2) * beta_7 * beta_6 * beta_5 * beta_2 * beta * I_7_sum / N_sum * R_0_5_6
46. exposure_0_5_7: R_0_5 => E_0_5_7
   modifiers: N_sum, I_7_sum
   rate = (1 - seas_frac + seas_frac * exp(sin(2 * pi * time / 365 + seas_shift)) / exp(1)) * (1 - s0 * s^5) * beta_7 * beta_6 * beta_5 * beta_2 * beta * I_7_sum / N_sum * R_0_5
47. exposure_0_5_7_7: R_0_5_7 => E_0_5_7_7
   modifiers: N_sum, I_7_sum
   rate = (1 - seas_frac + seas_frac * exp(sin(2 * pi * time / 365 + seas_shift)) / exp(1)) * (1 - s0 * s^1) * beta_7 * beta_6 * beta_5 * beta_2 * beta * I_7_sum / N_sum * R_0_5_7
48. exposure_0_5_v_7: R_0_5_v => E_0_5_v_7
   modifiers: N_sum, I_7_sum
   rate = (1 - seas_frac + seas_frac * exp(sin(2 * pi * time / 365 + seas_shift)) / exp(1)) * (1 - s0 * s^5) * beta_7 * beta_6 * beta_5 * beta_2 * beta * I_7_sum / N_sum * R_0_5_v
49. exposure_0_6: R_0 => E_0_6
   modifiers: N_sum, I_6_sum
   rate = (1 - seas_frac + seas_frac * exp(sin(2 * pi * time / 365 + seas_shift)) / exp(1)) * (1 - s0 * s^3) * beta_6 * beta_5 * beta_2 * beta * I_6_sum / N_sum * R_0
50. exposure_0_6_6: R_0_6 => E_0_6_6
   modifiers: N_sum, I_6_sum
   rate = (1 - seas_frac + seas_frac * exp(sin(2 * pi * time / 365 + seas_shift)) / exp(1)) * (1 - s0 * s^0) * beta_6 * beta_5 * beta_2 * beta * I_6_sum / N_sum * R_0_6
51. exposure_0_6_7: R_0_6 => E_0_6_7
   modifiers: N_sum, I_7_sum
   rate = (1 - seas_frac + seas_frac * exp(sin(2 * pi * time / 365 + seas_shift)) / exp(1)) * (1 - s0 * s^2) * beta_7 * beta_6 * beta_5 * beta_2 * beta * I_7_sum / N_sum * R_0_6
52. exposure_0_6_v_7: R_0_6_v => E_0_6_v_7
   modifiers: N_sum, I_7_sum
   rate = (1 - seas_frac + seas_frac * exp(sin(2 * pi * time / 365 + seas_shift)) / exp(1)) * (1 - s0 * s^2) * beta_7 * beta_6 * beta_5 * beta_2 * beta * I_7_sum / N_sum * R_0_6_v
53. exposure_0_7: R_0 => E_0_7
   modifiers: N_sum, I_7_sum
   rate = (1 - seas_frac + seas_frac * exp(sin(2 * pi * time / 365 + seas_shift)) / exp(1)) * (1 - s0 * s^5) * beta_7 * beta_6 * beta_5 * beta_2 * beta * I_7_sum / N_sum * R_0
54. exposure_0_7_6: R_0_7 => E_0_7_6
   modifiers: N_sum, I_6_sum
   rate = (1 - seas_frac + seas_frac * exp(sin(2 * pi * time / 365 + seas_shift)) / exp(1)) * (1 - s0 * s^2) * beta_6 * beta_5 * beta_2 * beta * I_6_sum / N_sum * R_0_7
55. exposure_0_7_7: R_0_7 => E_0_7_7
   modifiers: N_sum, I_7_sum
   rate = (1 - seas_frac + seas_frac * exp(sin(2 * pi * time / 365 + seas_shift)) / exp(1)) * (1 - s0 * s^0) * beta_7 * beta_6 * beta_5 * beta_2 * beta * I_7_sum / N_sum * R_0_7
56. exposure_0_7_v_7: R_0_7_v => E_0_7_v_7
   modifiers: N_sum, I_7_sum
   rate = (1 - seas_frac + seas_frac * exp(sin(2 * pi * time / 365 + seas_shift)) / exp(1)) * (1 - s0 * s^0) * beta_7 * beta_6 * beta_5 * beta_2 * beta * I_7_sum / N_sum * R_0_7_v
57. exposure_0_v_6: R_0_v => E_0_v_6
   modifiers: N_sum, I_6_sum
   rate = (1 - seas_frac + seas_frac * exp(sin(2 * pi * time / 365 + seas_shift)) / exp(1)) * (1 - s0 * s^3) * beta_6 * beta_5 * beta_2 * beta * I_6_sum / N_sum * R_0_v
58. exposure_0_v_6_7: R_0_v_6 => E_0_v_6_7
   modifiers: N_sum, I_7_sum
   rate = (1 - seas_frac + seas_frac * exp(sin(2 * pi * time / 365 + seas_shift)) / exp(1)) * (1 - s0 * s^2) * beta_7 * beta_6 * beta_5 * beta_2 * beta * I_7_sum / N_sum * R_0_v_6
59. exposure_0_v_7: R_0_v => E_0_v_7
   modifiers: N_sum, I_7_sum
   rate = (1 - seas_frac + seas_frac * exp(sin(2 * pi * time / 365 + seas_shift)) / exp(1)) * (1 - s0 * s^5) * beta_7 * beta_6 * beta_5 * beta_2 * beta * I_7_sum / N_sum * R_0_v
60. exposure_0_v_7_7: R_0_v_7 => E_0_v_7_7
   modifiers: N_sum, I_7_sum
   rate = (1 - seas_frac + seas_frac * exp(sin(2 * pi * time / 365 + seas_shift)) / exp(1)) * (1 - s0 * s^0) * beta_7 * beta_6 * beta_5 * beta_2 * beta * I_7_sum / N_sum * R_0_v_7
61. exposure_0_v_v_7: R_0_v_v => E_0_v_v_7
   modifiers: N_sum, I_7_sum
   rate = (1 - seas_frac + seas_frac * exp(sin(2 * pi * time / 365 + seas_shift)) / exp(1)) * (1 - s0 * s^5) * beta_7 * beta_6 * beta_5 * beta_2 * beta * I_7_sum / N_sum * R_0_v_v
62. incubation_0: E_0 => I_0
   rate = 1 / kappa_inv * E_0
63. incubation_0_0: E_0_0 => I_0_0
   rate = 1 / kappa_inv * E_0_0
64. incubation_0_0_6: E_0_0_6 => I_0_0_6
   rate = 1 / kappa_inv * E_0_0_6
65. incubation_0_0_6_7: E_0_0_6_7 => I_0_0_6_7
   rate = 1 / kappa_inv * E_0_0_6_7
66. incubation_0_0_7: E_0_0_7 => I_0_0_7
   rate = 1 / kappa_inv * E_0_0_7
67. incubation_0_0_7_7: E_0_0_7_7 => I_0_0_7_7
   rate = 1 / kappa_inv * E_0_0_7_7
68. incubation_0_0_v_7: E_0_0_v_7 => I_0_0_v_7
   rate = 1 / kappa_inv * E_0_0_v_7
69. incubation_0_1: E_0_1 => I_0_1
   rate = 1 / kappa_inv * E_0_1
70. incubation_0_1_6: E_0_1_6 => I_0_1_6
   rate = 1 / kappa_inv * E_0_1_6
71. incubation_0_1_6_7: E_0_1_6_7 => I_0_1_6_7
   rate = 1 / kappa_inv * E_0_1_6_7
72. incubation_0_1_7: E_0_1_7 => I_0_1_7
   rate = 1 / kappa_inv * E_0_1_7
73. incubation_0_1_7_7: E_0_1_7_7 => I_0_1_7_7
   rate = 1 / kappa_inv * E_0_1_7_7
74. incubation_0_1_v_7: E_0_1_v_7 => I_0_1_v_7
   rate = 1 / kappa_inv * E_0_1_v_7
75. incubation_0_2: E_0_2 => I_0_2
   rate = 1 / kappa_inv * E_0_2
76. incubation_0_2_6: E_0_2_6 => I_0_2_6
   rate = 1 / kappa_inv * E_0_2_6
77. incubation_0_2_6_7: E_0_2_6_7 => I_0_2_6_7
   rate = 1 / kappa_inv * E_0_2_6_7
78. incubation_0_2_7: E_0_2_7 => I_0_2_7
   rate = 1 / kappa_inv * E_0_2_7
79. incubation_0_2_7_7: E_0_2_7_7 => I_0_2_7_7
   rate = 1 / kappa_inv * E_0_2_7_7
80. incubation_0_2_v_7: E_0_2_v_7 => I_0_2_v_7
   rate = 1 / kappa_inv * E_0_2_v_7
81. incubation_0_3: E_0_3 => I_0_3
   rate = 1 / kappa_inv * E_0_3
82. incubation_0_3_6: E_0_3_6 => I_0_3_6
   rate = 1 / kappa_inv * E_0_3_6
83. incubation_0_3_6_7: E_0_3_6_7 => I_0_3_6_7
   rate = 1 / kappa_inv * E_0_3_6_7
84. incubation_0_3_7: E_0_3_7 => I_0_3_7
   rate = 1 / kappa_inv * E_0_3_7
85. incubation_0_3_7_7: E_0_3_7_7 => I_0_3_7_7
   rate = 1 / kappa_inv * E_0_3_7_7
86. incubation_0_3_v_7: E_0_3_v_7 => I_0_3_v_7
   rate = 1 / kappa_inv * E_0_3_v_7
87. incubation_0_4: E_0_4 => I_0_4
   rate = 1 / kappa_inv * E_0_4
88. incubation_0_4_6: E_0_4_6 => I_0_4_6
   rate = 1 / kappa_inv * E_0_4_6
89. incubation_0_4_6_7: E_0_4_6_7 => I_0_4_6_7
   rate = 1 / kappa_inv * E_0_4_6_7
90. incubation_0_4_7: E_0_4_7 => I_0_4_7
   rate = 1 / kappa_inv * E_0_4_7
91. incubation_0_4_7_7: E_0_4_7_7 => I_0_4_7_7
   rate = 1 / kappa_inv * E_0_4_7_7
92. incubation_0_4_v_7: E_0_4_v_7 => I_0_4_v_7
   rate = 1 / kappa_inv * E_0_4_v_7
93. incubation_0_5: E_0_5 => I_0_5
   rate = 1 / kappa_inv * E_0_5
94. incubation_0_5_6: E_0_5_6 => I_0_5_6
   rate = 1 / kappa_inv * E_0_5_6
95. incubation_0_5_6_7: E_0_5_6_7 => I_0_5_6_7
   rate = 1 / kappa_inv * E_0_5_6_7
96. incubation_0_5_7: E_0_5_7 => I_0_5_7
   rate = 1 / kappa_inv * E_0_5_7
97. incubation_0_5_7_7: E_0_5_7_7 => I_0_5_7_7
   rate = 1 / kappa_inv * E_0_5_7_7
98. incubation_0_5_v_7: E_0_5_v_7 => I_0_5_v_7
   rate = 1 / kappa_inv * E_0_5_v_7
99. incubation_0_6: E_0_6 => I_0_6
   rate = 1 / kappa_inv * E_0_6
100. incubation_0_6_6: E_0_6_6 => I_0_6_6
   rate = 1 / kappa_inv * E_0_6_6
101. incubation_0_6_7: E_0_6_7 => I_0_6_7
   rate = 1 / kappa_inv * E_0_6_7
102. incubation_0_6_v_7: E_0_6_v_7 => I_0_6_v_7
   rate = 1 / kappa_inv * E_0_6_v_7
103. incubation_0_7: E_0_7 => I_0_7
   rate = 1 / kappa_inv * E_0_7
104. incubation_0_7_6: E_0_7_6 => I_0_7_6
   rate = 1 / kappa_inv * E_0_7_6
105. incubation_0_7_7: E_0_7_7 => I_0_7_7
   rate = 1 / kappa_inv * E_0_7_7
106. incubation_0_7_v_7: E_0_7_v_7 => I_0_7_v_7
   rate = 1 / kappa_inv * E_0_7_v_7
107. incubation_0_v_6: E_0_v_6 => I_0_v_6
   rate = 1 / kappa_inv * E_0_v_6
108. incubation_0_v_6_7: E_0_v_6_7 => I_0_v_6_7
   rate = 1 / kappa_inv * E_0_v_6_7
109. incubation_0_v_7: E_0_v_7 => I_0_v_7
   rate = 1 / kappa_inv * E_0_v_7
110. incubation_0_v_7_7: E_0_v_7_7 => I_0_v_7_7
   rate = 1 / kappa_inv * E_0_v_7_7
111. incubation_0_v_v_7: E_0_v_v_7 => I_0_v_v_7
   rate = 1 / kappa_inv * E_0_v_v_7
112. recover_0: I_0 => R_0
   rate = 1 / gamma_inv * I_0
113. recover_0_0: I_0_0 => R_0_0
   rate = 1 / gamma_inv * I_0_0
114. recover_0_0_6: I_0_0_6 => R_0_0_6
   rate = 1 / gamma_inv * I_0_0_6
115. recover_0_0_6_7: I_0_0_6_7 => R_0_0_6_7
   rate = 1 / gamma_inv * I_0_0_6_7
116. recover_0_0_7: I_0_0_7 => R_0_0_7
   rate = 1 / gamma_inv * I_0_0_7
117. recover_0_0_7_7: I_0_0_7_7 => R_0_0_7_7
   rate = 1 / gamma_inv * I_0_0_7_7
118. recover_0_0_v_7: I_0_0_v_7 => R_0_0_v_7
   rate = 1 / gamma_inv * I_0_0_v_7
119. recover_0_1: I_0_1 => R_0_1
   rate = 1 / gamma_inv * I_0_1
120. recover_0_1_6: I_0_1_6 => R_0_1_6
   rate = 1 / gamma_inv * I_0_1_6
121. recover_0_1_6_7: I_0_1_6_7 => R_0_1_6_7
   rate = 1 / gamma_inv * I_0_1_6_7
122. recover_0_1_7: I_0_1_7 => R_0_1_7
   rate = 1 / gamma_inv * I_0_1_7
123. recover_0_1_7_7: I_0_1_7_7 => R_0_1_7_7
   rate = 1 / gamma_inv * I_0_1_7_7
124. recover_0_1_v_7: I_0_1_v_7 => R_0_1_v_7
   rate = 1 / gamma_inv * I_0_1_v_7
125. recover_0_2: I_0_2 => R_0_2
   rate = 1 / gamma_inv * I_0_2
126. recover_0_2_6: I_0_2_6 => R_0_2_6
   rate = 1 / gamma_inv * I_0_2_6
127. recover_0_2_6_7: I_0_2_6_7 => R_0_2_6_7
   rate = 1 / gamma_inv * I_0_2_6_7
128. recover_0_2_7: I_0_2_7 => R_0_2_7
   rate = 1 / gamma_inv * I_0_2_7
129. recover_0_2_7_7: I_0_2_7_7 => R_0_2_7_7
   rate = 1 / gamma_inv * I_0_2_7_7
130. recover_0_2_v_7: I_0_2_v_7 => R_0_2_v_7
   rate = 1 / gamma_inv * I_0_2_v_7
131. recover_0_3: I_0_3 => R_0_3
   rate = 1 / gamma_inv * I_0_3
132. recover_0_3_6: I_0_3_6 => R_0_3_6
   rate = 1 / gamma_inv * I_0_3_6
133. recover_0_3_6_7: I_0_3_6_7 => R_0_3_6_7
   rate = 1 / gamma_inv * I_0_3_6_7
134. recover_0_3_7: I_0_3_7 => R_0_3_7
   rate = 1 / gamma_inv * I_0_3_7
135. recover_0_3_7_7: I_0_3_7_7 => R_0_3_7_7
   rate = 1 / gamma_inv * I_0_3_7_7
136. recover_0_3_v_7: I_0_3_v_7 => R_0_3_v_7
   rate = 1 / gamma_inv * I_0_3_v_7
137. recover_0_4: I_0_4 => R_0_4
   rate = 1 / gamma_inv * I_0_4
138. recover_0_4_6: I_0_4_6 => R_0_4_6
   rate = 1 / gamma_inv * I_0_4_6
139. recover_0_4_6_7: I_0_4_6_7 => R_0_4_6_7
   rate = 1 / gamma_inv * I_0_4_6_7
140. recover_0_4_7: I_0_4_7 => R_0_4_7
   rate = 1 / gamma_inv * I_0_4_7
141. recover_0_4_7_7: I_0_4_7_7 => R_0_4_7_7
   rate = 1 / gamma_inv * I_0_4_7_7
142. recover_0_4_v_7: I_0_4_v_7 => R_0_4_v_7
   rate = 1 / gamma_inv * I_0_4_v_7
143. recover_0_5: I_0_5 => R_0_5
   rate = 1 / gamma_inv * I_0_5
144. recover_0_5_6: I_0_5_6 => R_0_5_6
   rate = 1 / gamma_inv * I_0_5_6
145. recover_0_5_6_7: I_0_5_6_7 => R_0_5_6_7
   rate = 1 / gamma_inv * I_0_5_6_7
146. recover_0_5_7: I_0_5_7 => R_0_5_7
   rate = 1 / gamma_inv * I_0_5_7
147. recover_0_5_7_7: I_0_5_7_7 => R_0_5_7_7
   rate = 1 / gamma_inv * I_0_5_7_7
148. recover_0_5_v_7: I_0_5_v_7 => R_0_5_v_7
   rate = 1 / gamma_inv * I_0_5_v_7
149. recover_0_6: I_0_6 => R_0_6
   rate = 1 / gamma_inv * I_0_6
150. recover_0_6_6: I_0_6_6 => R_0_6_6
   rate = 1 / gamma_inv * I_0_6_6
151. recover_0_6_7: I_0_6_7 => R_0_6_7
   rate = 1 / gamma_inv * I_0_6_7
152. recover_0_6_v_7: I_0_6_v_7 => R_0_6_v_7
   rate = 1 / gamma_inv * I_0_6_v_7
153. recover_0_7: I_0_7 => R_0_7
   rate = 1 / gamma_inv * I_0_7
154. recover_0_7_6: I_0_7_6 => R_0_7_6
   rate = 1 / gamma_inv * I_0_7_6
155. recover_0_7_7: I_0_7_7 => R_0_7_7
   rate = 1 / gamma_inv * I_0_7_7
156. recover_0_7_v_7: I_0_7_v_7 => R_0_7_v_7
   rate = 1 / gamma_inv * I_0_7_v_7
157. recover_0_v_6: I_0_v_6 => R_0_v_6
   rate = 1 / gamma_inv * I_0_v_6
158. recover_0_v_6_7: I_0_v_6_7 => R_0_v_6_7
   rate = 1 / gamma_inv * I_0_v_6_7
159. recover_0_v_7: I_0_v_7 => R_0_v_7
   rate = 1 / gamma_inv * I_0_v_7
160. recover_0_v_7_7: I_0_v_7_7 => R_0_v_7_7
   rate = 1 / gamma_inv * I_0_v_7_7
161. recover_0_v_v_7: I_0_v_v_7 => R_0_v_v_7
   rate = 1 / gamma_inv * I_0_v_v_7
162. vaccination_R_1: R_1 => R_1_v
   rate = vacc1 * R_1
163. vaccination_R_1_0: R_1_0 => R_1_0_v
   rate = vacc1 * R_1_0
164. vaccination_R_1_1: R_1_1 => R_1_1_v
   rate = vacc1 * R_1_1
165. vaccination_R_1_2: R_1_2 => R_1_2_v
   rate = vacc1 * R_1_2
166. vaccination_R_1_3: R_1_3 => R_1_3_v
   rate = vacc1 * R_1_3
167. vaccination_R_1_4: R_1_4 => R_1_4_v
   rate = vacc1 * R_1_4
168. vaccination_R_1_5: R_1_5 => R_1_5_v
   rate = vacc1 * R_1_5
169. vaccination_R_1_6: R_1_6 => R_1_6_v
   rate = vacc1 * R_1_6
170. vaccination_R_1_7: R_1_7 => R_1_7_v
   rate = vacc1 * R_1_7
171. vaccination_R_1_v: R_1_v => R_1_v_v
   rate = vacc2 * R_1_v
172. exposure_1: Sus => E_1
   modifiers: N_sum, I_1_sum
   rate = (1 - seas_frac + seas_frac * exp(sin(2 * pi * time / 365 + seas_shift)) / exp(1)) * beta_1 * beta * I_1_sum / N_sum * Sus
173. exposure_1_0: R_1 => E_1_0
   modifiers: N_sum, I_0_sum
   rate = (1 - seas_frac + seas_frac * exp(sin(2 * pi * time / 365 + seas_shift)) / exp(1)) * (1 - s0 * s^1) * beta_0 * beta * I_0_sum / N_sum * R_1
174. exposure_1_0_6: R_1_0 => E_1_0_6
   modifiers: N_sum, I_6_sum
   rate = (1 - seas_frac + seas_frac * exp(sin(2 * pi * time / 365 + seas_shift)) / exp(1)) * (1 - s0 * s^4) * beta_6 * beta_5 * beta_2 * beta * I_6_sum / N_sum * R_1_0
175. exposure_1_0_6_7: R_1_0_6 => E_1_0_6_7
   modifiers: N_sum, I_7_sum
   rate = (1 - seas_frac + seas_frac * exp(sin(2 * pi * time / 365 + seas_shift)) / exp(1)) * (1 - s0 * s^3) * beta_7 * beta_6 * beta_5 * beta_2 * beta * I_7_sum / N_sum * R_1_0_6
176. exposure_1_0_7: R_1_0 => E_1_0_7
   modifiers: N_sum, I_7_sum
   rate = (1 - seas_frac + seas_frac * exp(sin(2 * pi * time / 365 + seas_shift)) / exp(1)) * (1 - s0 * s^6) * beta_7 * beta_6 * beta_5 * beta_2 * beta * I_7_sum / N_sum * R_1_0
177. exposure_1_0_7_7: R_1_0_7 => E_1_0_7_7
   modifiers: N_sum, I_7_sum
   rate = (1 - seas_frac + seas_frac * exp(sin(2 * pi * time / 365 + seas_shift)) / exp(1)) * (1 - s0 * s^1) * beta_7 * beta_6 * beta_5 * beta_2 * beta * I_7_sum / N_sum * R_1_0_7
178. exposure_1_0_v_7: R_1_0_v => E_1_0_v_7
   modifiers: N_sum, I_7_sum
   rate = (1 - seas_frac + seas_frac * exp(sin(2 * pi * time / 365 + seas_shift)) / exp(1)) * (1 - s0 * s^6) * beta_7 * beta_6 * beta_5 * beta_2 * beta * I_7_sum / N_sum * R_1_0_v
179. exposure_1_1: R_1 => E_1_1
   modifiers: N_sum, I_1_sum
   rate = (1 - seas_frac + seas_frac * exp(sin(2 * pi * time / 365 + seas_shift)) / exp(1)) * (1 - s0 * s^0) * beta_1 * beta * I_1_sum / N_sum * R_1
180. exposure_1_1_6: R_1_1 => E_1_1_6
   modifiers: N_sum, I_6_sum
   rate = (1 - seas_frac + seas_frac * exp(sin(2 * pi * time / 365 + seas_shift)) / exp(1)) * (1 - s0 * s^4) * beta_6 * beta_5 * beta_2 * beta * I_6_sum / N_sum * R_1_1
181. exposure_1_1_6_7: R_1_1_6 => E_1_1_6_7
   modifiers: N_sum, I_7_sum
   rate = (1 - seas_frac + seas_frac * exp(sin(2 * pi * time / 365 + seas_shift)) / exp(1)) * (1 - s0 * s^3) * beta_7 * beta_6 * beta_5 * beta_2 * beta * I_7_sum / N_sum * R_1_1_6
182. exposure_1_1_7: R_1_1 => E_1_1_7
   modifiers: N_sum, I_7_sum
   rate = (1 - seas_frac + seas_frac * exp(sin(2 * pi * time / 365 + seas_shift)) / exp(1)) * (1 - s0 * s^6) * beta_7 * beta_6 * beta_5 * beta_2 * beta * I_7_sum / N_sum * R_1_1
183. exposure_1_1_7_7: R_1_1_7 => E_1_1_7_7
   modifiers: N_sum, I_7_sum
   rate = (1 - seas_frac + seas_frac * exp(sin(2 * pi * time / 365 + seas_shift)) / exp(1)) * (1 - s0 * s^1) * beta_7 * beta_6 * beta_5 * beta_2 * beta * I_7_sum / N_sum * R_1_1_7
184. exposure_1_1_v_7: R_1_1_v => E_1_1_v_7
   modifiers: N_sum, I_7_sum
   rate = (1 - seas_frac + seas_frac * exp(sin(2 * pi * time / 365 + seas_shift)) / exp(1)) * (1 - s0 * s^6) * beta_7 * beta_6 * beta_5 * beta_2 * beta * I_7_sum / N_sum * R_1_1_v
185. exposure_1_2: R_1 => E_1_2
   modifiers: N_sum, I_2_sum
   rate = (1 - seas_frac + seas_frac * exp(sin(2 * pi * time / 365 + seas_shift)) / exp(1)) * (1 - s0 * s^3) * beta_2 * beta * I_2_sum / N_sum * R_1
186. exposure_1_2_6: R_1_2 => E_1_2_6
   modifiers: N_sum, I_6_sum
   rate = (1 - seas_frac + seas_frac * exp(sin(2 * pi * time / 365 + seas_shift)) / exp(1)) * (1 - s0 * s^2) * beta_6 * beta_5 * beta_2 * beta * I_6_sum / N_sum * R_1_2
187. exposure_1_2_6_7: R_1_2_6 => E_1_2_6_7
   modifiers: N_sum, I_7_sum
   rate = (1 - seas_frac + seas_frac * exp(sin(2 * pi * time / 365 + seas_shift)) / exp(1)) * (1 - s0 * s^3) * beta_7 * beta_6 * beta_5 * beta_2 * beta * I_7_sum / N_sum * R_1_2_6
188. exposure_1_2_7: R_1_2 => E_1_2_7
   modifiers: N_sum, I_7_sum
   rate = (1 - seas_frac + seas_frac * exp(sin(2 * pi * time / 365 + seas_shift)) / exp(1)) * (1 - s0 * s^4) * beta_7 * beta_6 * beta_5 * beta_2 * beta * I_7_sum / N_sum * R_1_2
189. exposure_1_2_7_7: R_1_2_7 => E_1_2_7_7
   modifiers: N_sum, I_7_sum
   rate = (1 - seas_frac + seas_frac * exp(sin(2 * pi * time / 365 + seas_shift)) / exp(1)) * (1 - s0 * s^1) * beta_7 * beta_6 * beta_5 * beta_2 * beta * I_7_sum / N_sum * R_1_2_7
190. exposure_1_2_v_7: R_1_2_v => E_1_2_v_7
   modifiers: N_sum, I_7_sum
   rate = (1 - seas_frac + seas_frac * exp(sin(2 * pi * time / 365 + seas_shift)) / exp(1)) * (1 - s0 * s^4) * beta_7 * beta_6 * beta_5 * beta_2 * beta * I_7_sum / N_sum * R_1_2_v
191. exposure_1_3: R_1 => E_1_3
   modifiers: N_sum, I_3_sum
   rate = (1 - seas_frac + seas_frac * exp(sin(2 * pi * time / 365 + seas_shift)) / exp(1)) * (1 - s0 * s^4) * beta_3 * beta * I_3_sum / N_sum * R_1
192. exposure_1_3_6: R_1_3 => E_1_3_6
   modifiers: N_sum, I_6_sum
   rate = (1 - seas_frac + seas_frac * exp(sin(2 * pi * time / 365 + seas_shift)) / exp(1)) * (1 - s0 * s^5) * beta_6 * beta_5 * beta_2 * beta * I_6_sum / N_sum * R_1_3
193. exposure_1_3_6_7: R_1_3_6 => E_1_3_6_7
   modifiers: N_sum, I_7_sum
   rate = (1 - seas_frac + seas_frac * exp(sin(2 * pi * time / 365 + seas_shift)) / exp(1)) * (1 - s0 * s^3) * beta_7 * beta_6 * beta_5 * beta_2 * beta * I_7_sum / N_sum * R_1_3_6
194. exposure_1_3_7: R_1_3 => E_1_3_7
   modifiers: N_sum, I_7_sum
   rate = (1 - seas_frac + seas_frac * exp(sin(2 * pi * time / 365 + seas_shift)) / exp(1)) * (1 - s0 * s^5) * beta_7 * beta_6 * beta_5 * beta_2 * beta * I_7_sum / N_sum * R_1_3
195. exposure_1_3_7_7: R_1_3_7 => E_1_3_7_7
   modifiers: N_sum, I_7_sum
   rate = (1 - seas_frac + seas_frac * exp(sin(2 * pi * time / 365 + seas_shift)) / exp(1)) * (1 - s0 * s^2) * beta_7 * beta_6 * beta_5 * beta_2 * beta * I_7_sum / N_sum * R_1_3_7
196. exposure_1_3_v_7: R_1_3_v => E_1_3_v_7
   modifiers: N_sum, I_7_sum
   rate = (1 - seas_frac + seas_frac * exp(sin(2 * pi * time / 365 + seas_shift)) / exp(1)) * (1 - s0 * s^5) * beta_7 * beta_6 * beta_5 * beta_2 * beta * I_7_sum / N_sum * R_1_3_v
197. exposure_1_4: R_1 => E_1_4
   modifiers: N_sum, I_4_sum
   rate = (1 - seas_frac + seas_frac * exp(sin(2 * pi * time / 365 + seas_shift)) / exp(1)) * (1 - s0 * s^2) * beta_4 * beta_2 * beta * I_4_sum / N_sum * R_1
198. exposure_1_4_6: R_1_4 => E_1_4_6
   modifiers: N_sum, I_6_sum
   rate = (1 - seas_frac + seas_frac * exp(sin(2 * pi * time / 365 + seas_shift)) / exp(1)) * (1 - s0 * s^5) * beta_6 * beta_5 * beta_2 * beta * I_6_sum / N_sum * R_1_4
199. exposure_1_4_6_7: R_1_4_6 => E_1_4_6_7
   modifiers: N_sum, I_7_sum
   rate = (1 - seas_frac + seas_frac * exp(sin(2 * pi * time / 365 + seas_shift)) / exp(1)) * (1 - s0 * s^4) * beta_7 * beta_6 * beta_5 * beta_2 * beta * I_7_sum / N_sum * R_1_4_6
200. exposure_1_4_7: R_1_4 => E_1_4_7
   modifiers: N_sum, I_7_sum
   rate = (1 - seas_frac + seas_frac * exp(sin(2 * pi * time / 365 + seas_shift)) / exp(1)) * (1 - s0 * s^7) * beta_7 * beta_6 * beta_5 * beta_2 * beta * I_7_sum / N_sum * R_1_4
201. exposure_1_4_7_7: R_1_4_7 => E_1_4_7_7
   modifiers: N_sum, I_7_sum
   rate = (1 - seas_frac + seas_frac * exp(sin(2 * pi * time / 365 + seas_shift)) / exp(1)) * (1 - s0 * s^2) * beta_7 * beta_6 * beta_5 * beta_2 * beta * I_7_sum / N_sum * R_1_4_7
202. exposure_1_4_v_7: R_1_4_v => E_1_4_v_7
   modifiers: N_sum, I_7_sum
   rate = (1 - seas_frac + seas_frac * exp(sin(2 * pi * time / 365 + seas_shift)) / exp(1)) * (1 - s0 * s^7) * beta_7 * beta_6 * beta_5 * beta_2 * beta * I_7_sum / N_sum * R_1_4_v
203. exposure_1_5: R_1 => E_1_5
   modifiers: N_sum, I_5_sum
   rate = (1 - seas_frac + seas_frac * exp(sin(2 * pi * time / 365 + seas_shift)) / exp(1)) * (1 - s0 * s^3) * beta_5 * beta_2 * beta * I_5_sum / N_sum * R_1
204. exposure_1_5_6: R_1_5 => E_1_5_6
   modifiers: N_sum, I_6_sum
   rate = (1 - seas_frac + seas_frac * exp(sin(2 * pi * time / 365 + seas_shift)) / exp(1)) * (1 - s0 * s^6) * beta_6 * beta_5 * beta_2 * beta * I_6_sum / N_sum * R_1_5
205. exposure_1_5_6_7: R_1_5_6 => E_1_5_6_7
   modifiers: N_sum, I_7_sum
   rate = (1 - seas_frac + seas_frac * exp(sin(2 * pi * time / 365 + seas_shift)) / exp(1)) * (1 - s0 * s^3) * beta_7 * beta_6 * beta_5 * beta_2 * beta * I_7_sum / N_sum * R_1_5_6
206. exposure_1_5_7: R_1_5 => E_1_5_7
   modifiers: N_sum, I_7_sum
   rate = (1 - seas_frac + seas_frac * exp(sin(2 * pi * time / 365 + seas_shift)) / exp(1)) * (1 - s0 * s^6) * beta_7 * beta_6 * beta_5 * beta_2 * beta * I_7_sum / N_sum * R_1_5
207. exposure_1_5_7_7: R_1_5_7 => E_1_5_7_7
   modifiers: N_sum, I_7_sum
   rate = (1 - seas_frac + seas_frac * exp(sin(2 * pi * time / 365 + seas_shift)) / exp(1)) * (1 - s0 * s^2) * beta_7 * beta_6 * beta_5 * beta_2 * beta * I_7_sum / N_sum * R_1_5_7
208. exposure_1_5_v_7: R_1_5_v => E_1_5_v_7
   modifiers: N_sum, I_7_sum
   rate = (1 - seas_frac + seas_frac * exp(sin(2 * pi * time / 365 + seas_shift)) / exp(1)) * (1 - s0 * s^6) * beta_7 * beta_6 * beta_5 * beta_2 * beta * I_7_sum / N_sum * R_1_5_v
209. exposure_1_6: R_1 => E_1_6
   modifiers: N_sum, I_6_sum
   rate = (1 - seas_frac + seas_frac * exp(sin(2 * pi * time / 365 + seas_shift)) / exp(1)) * (1 - s0 * s^4) * beta_6 * beta_5 * beta_2 * beta * I_6_sum / N_sum * R_1
210. exposure_1_6_6: R_1_6 => E_1_6_6
   modifiers: N_sum, I_6_sum
   rate = (1 - seas_frac + seas_frac * exp(sin(2 * pi * time / 365 + seas_shift)) / exp(1)) * (1 - s0 * s^1) * beta_6 * beta_5 * beta_2 * beta * I_6_sum / N_sum * R_1_6
211. exposure_1_6_7: R_1_6 => E_1_6_7
   modifiers: N_sum, I_7_sum
   rate = (1 - seas_frac + seas_frac * exp(sin(2 * pi * time / 365 + seas_shift)) / exp(1)) * (1 - s0 * s^3) * beta_7 * beta_6 * beta_5 * beta_2 * beta * I_7_sum / N_sum * R_1_6
212. exposure_1_6_v_7: R_1_6_v => E_1_6_v_7
   modifiers: N_sum, I_7_sum
   rate = (1 - seas_frac + seas_frac * exp(sin(2 * pi * time / 365 + seas_shift)) / exp(1)) * (1 - s0 * s^3) * beta_7 * beta_6 * beta_5 * beta_2 * beta * I_7_sum / N_sum * R_1_6_v
213. exposure_1_7: R_1 => E_1_7
   modifiers: N_sum, I_7_sum
   rate = (1 - seas_frac + seas_frac * exp(sin(2 * pi * time / 365 + seas_shift)) / exp(1)) * (1 - s0 * s^6) * beta_7 * beta_6 * beta_5 * beta_2 * beta * I_7_sum / N_sum * R_1
214. exposure_1_7_6: R_1_7 => E_1_7_6
   modifiers: N_sum, I_6_sum
   rate = (1 - seas_frac + seas_frac * exp(sin(2 * pi * time / 365 + seas_shift)) / exp(1)) * (1 - s0 * s^3) * beta_6 * beta_5 * beta_2 * beta * I_6_sum / N_sum * R_1_7
215. exposure_1_7_7: R_1_7 => E_1_7_7
   modifiers: N_sum, I_7_sum
   rate = (1 - seas_frac + seas_frac * exp(sin(2 * pi * time / 365 + seas_shift)) / exp(1)) * (1 - s0 * s^1) * beta_7 * beta_6 * beta_5 * beta_2 * beta * I_7_sum / N_sum * R_1_7
216. exposure_1_7_v_7: R_1_7_v => E_1_7_v_7
   modifiers: N_sum, I_7_sum
   rate = (1 - seas_frac + seas_frac * exp(sin(2 * pi * time / 365 + seas_shift)) / exp(1)) * (1 - s0 * s^1) * beta_7 * beta_6 * beta_5 * beta_2 * beta * I_7_sum / N_sum * R_1_7_v
217. exposure_1_v_6: R_1_v => E_1_v_6
   modifiers: N_sum, I_6_sum
   rate = (1 - seas_frac + seas_frac * exp(sin(2 * pi * time / 365 + seas_shift)) / exp(1)) * (1 - s0 * s^4) * beta_6 * beta_5 * beta_2 * beta * I_6_sum / N_sum * R_1_v
218. exposure_1_v_6_7: R_1_v_6 => E_1_v_6_7
   modifiers: N_sum, I_7_sum
   rate = (1 - seas_frac + seas_frac * exp(sin(2 * pi * time / 365 + seas_shift)) / exp(1)) * (1 - s0 * s^3) * beta_7 * beta_6 * beta_5 * beta_2 * beta * I_7_sum / N_sum * R_1_v_6
219. exposure_1_v_7: R_1_v => E_1_v_7
   modifiers: N_sum, I_7_sum
   rate = (1 - seas_frac + seas_frac * exp(sin(2 * pi * time / 365 + seas_shift)) / exp(1)) * (1 - s0 * s^6) * beta_7 * beta_6 * beta_5 * beta_2 * beta * I_7_sum / N_sum * R_1_v
220. exposure_1_v_7_7: R_1_v_7 => E_1_v_7_7
   modifiers: N_sum, I_7_sum
   rate = (1 - seas_frac + seas_frac * exp(sin(2 * pi * time / 365 + seas_shift)) / exp(1)) * (1 - s0 * s^1) * beta_7 * beta_6 * beta_5 * beta_2 * beta * I_7_sum / N_sum * R_1_v_7
221. exposure_1_v_v_7: R_1_v_v => E_1_v_v_7
   modifiers: N_sum, I_7_sum
   rate = (1 - seas_frac + seas_frac * exp(sin(2 * pi * time / 365 + seas_shift)) / exp(1)) * (1 - s0 * s^6) * beta_7 * beta_6 * beta_5 * beta_2 * beta * I_7_sum / N_sum * R_1_v_v
222. incubation_1: E_1 => I_1
   rate = 1 / kappa_inv * E_1
223. incubation_1_0: E_1_0 => I_1_0
   rate = 1 / kappa_inv * E_1_0
224. incubation_1_0_6: E_1_0_6 => I_1_0_6
   rate = 1 / kappa_inv * E_1_0_6
225. incubation_1_0_6_7: E_1_0_6_7 => I_1_0_6_7
   rate = 1 / kappa_inv * E_1_0_6_7
226. incubation_1_0_7: E_1_0_7 => I_1_0_7
   rate = 1 / kappa_inv * E_1_0_7
227. incubation_1_0_7_7: E_1_0_7_7 => I_1_0_7_7
   rate = 1 / kappa_inv * E_1_0_7_7
228. incubation_1_0_v_7: E_1_0_v_7 => I_1_0_v_7
   rate = 1 / kappa_inv * E_1_0_v_7
229. incubation_1_1: E_1_1 => I_1_1
   rate = 1 / kappa_inv * E_1_1
230. incubation_1_1_6: E_1_1_6 => I_1_1_6
   rate = 1 / kappa_inv * E_1_1_6
231. incubation_1_1_6_7: E_1_1_6_7 => I_1_1_6_7
   rate = 1 / kappa_inv * E_1_1_6_7
232. incubation_1_1_7: E_1_1_7 => I_1_1_7
   rate = 1 / kappa_inv * E_1_1_7
233. incubation_1_1_7_7: E_1_1_7_7 => I_1_1_7_7
   rate = 1 / kappa_inv * E_1_1_7_7
234. incubation_1_1_v_7: E_1_1_v_7 => I_1_1_v_7
   rate = 1 / kappa_inv * E_1_1_v_7
235. incubation_1_2: E_1_2 => I_1_2
   rate = 1 / kappa_inv * E_1_2
236. incubation_1_2_6: E_1_2_6 => I_1_2_6
   rate = 1 / kappa_inv * E_1_2_6
237. incubation_1_2_6_7: E_1_2_6_7 => I_1_2_6_7
   rate = 1 / kappa_inv * E_1_2_6_7
238. incubation_1_2_7: E_1_2_7 => I_1_2_7
   rate = 1 / kappa_inv * E_1_2_7
239. incubation_1_2_7_7: E_1_2_7_7 => I_1_2_7_7
   rate = 1 / kappa_inv * E_1_2_7_7
240. incubation_1_2_v_7: E_1_2_v_7 => I_1_2_v_7
   rate = 1 / kappa_inv * E_1_2_v_7
241. incubation_1_3: E_1_3 => I_1_3
   rate = 1 / kappa_inv * E_1_3
242. incubation_1_3_6: E_1_3_6 => I_1_3_6
   rate = 1 / kappa_inv * E_1_3_6
243. incubation_1_3_6_7: E_1_3_6_7 => I_1_3_6_7
   rate = 1 / kappa_inv * E_1_3_6_7
244. incubation_1_3_7: E_1_3_7 => I_1_3_7
   rate = 1 / kappa_inv * E_1_3_7
245. incubation_1_3_7_7: E_1_3_7_7 => I_1_3_7_7
   rate = 1 / kappa_inv * E_1_3_7_7
246. incubation_1_3_v_7: E_1_3_v_7 => I_1_3_v_7
   rate = 1 / kappa_inv * E_1_3_v_7
247. incubation_1_4: E_1_4 => I_1_4
   rate = 1 / kappa_inv * E_1_4
248. incubation_1_4_6: E_1_4_6 => I_1_4_6
   rate = 1 / kappa_inv * E_1_4_6
249. incubation_1_4_6_7: E_1_4_6_7 => I_1_4_6_7
   rate = 1 / kappa_inv * E_1_4_6_7
250. incubation_1_4_7: E_1_4_7 => I_1_4_7
   rate = 1 / kappa_inv * E_1_4_7
251. incubation_1_4_7_7: E_1_4_7_7 => I_1_4_7_7
   rate = 1 / kappa_inv * E_1_4_7_7
252. incubation_1_4_v_7: E_1_4_v_7 => I_1_4_v_7
   rate = 1 / kappa_inv * E_1_4_v_7
253. incubation_1_5: E_1_5 => I_1_5
   rate = 1 / kappa_inv * E_1_5
254. incubation_1_5_6: E_1_5_6 => I_1_5_6
   rate = 1 / kappa_inv * E_1_5_6
255. incubation_1_5_6_7: E_1_5_6_7 => I_1_5_6_7
   rate = 1 / kappa_inv * E_1_5_6_7
256. incubation_1_5_7: E_1_5_7 => I_1_5_7
   rate = 1 / kappa_inv * E_1_5_7